Drug: Dimenhydrinate (JP19/USP/INN)
KEGG drug D00520
Also called: Dramamine (TN)

[Properties]
  Formula: C17H21NO. C7H7ClN4O2
  Exact mass: 469.1881
  Mol weight: 469.96

[Efficacy]
  Anti-emetic, Antivertigo, H1 receptor antagonist

[Targets]
  HRH1

[Pathways of the targets]
  Calcium signaling pathway (hsa04020)
  Neuroactive ligand-receptor interaction (hsa04080)

[Class]
  Anti-allergic agent
  DG01557  Histamine receptor antagonist
  DG01482  Histamine receptor H1 antagonist
  Respiratory system agent
  DG01616  Xanthine derivative

[Classification]
  Anatomical Therapeutic Chemical (ATC) classification > R RESPIRATORY SYSTEM > R06 ANTIHISTAMINES FOR SYSTEMIC USE > R06A ANTIHISTAMINES FOR SYSTEMIC USE > R06AA Aminoalkyl ethers > R06AA11 Dimenhydrinate
  Therapeutic category of drugs in Japan > 1  Agents affecting nervous system and sensory organs > 13  Agents affecting sensory organs > 133  Vertigo agents > 1331  Dimenhydrinates
  Classification of Japanese OTC drugs > Agents for nervous and sensory systems > 06 Antivertigo drugs (incl. motion/morning sickness remedies)
  Risk category of Japanese OTC drugs > Second-class OTC drugs > Inorganic and organic chemicals > Dimenhydrinate
  Drug groups > Anti-allergic agent > DG01557  Histamine receptor antagonist > DG01482  Histamine receptor H1 antagonist > DG00390  Diphenhydramine
  Drug groups > Respiratory system agent > DG01616  Xanthine derivative
  Drug classes > Anti-allergic agent > DG01482  Histamine receptor H1 antagonist
  Target-based classification of drugs > G Protein-coupled receptors > Rhodopsin family > Histamine > HRH1
  Drugs listed in the Japanese Pharmacopoeia > Chemicals

[Comment]
  Prevention and treatment of nausea, vomiting, or vertigo of motion sickness
  Therapeutic category: 1331
  ATC code: R06AA11
  Chemical structure group: DG00390
  Product (DG00390): D00300<JP> D00669<JP/US> D00520<JP/US>

[Cross-references]
  CAS: 523-87-5
  PubChem: 7847586
  ChEBI: 4604
  LigandBox: D00520
  J-GLOBAL: J252.867C
